24-Ethylidene lophenol (cpd08360) in ModelSEED biochemistry

formula C30H50O, charge 0, mass 426.0; SMILES C/C=C(/CC[C@@H](C)[C@H]1CC[C@H]2C3=CC[C@H]4[C@H](C)[C@@H](O)CC[C@]4(C)[C@H]3CC[C@]12C)C(C)C; InChIKey LPZCCMIISIBREI-JXMPMKKESA-N

Synonyms: (24Z)-24-ethylidenelophenol; (24Z)-4alpha-methyl-5alpha-stigmasta-7,24(28)-dien-3beta-ol; (3beta,5alpha)-4-methylstigmasta-7,24(28)-dien-3-ol; (Z)-24-Ethylidenelophenol; (Z)-24-ethylidenelophenol; 24-Ethylidenelophenol; 24-ethylidenelophenol; 4-alpha-Methyl-5-alpha-stigmasta-7,Z-24-dien-3-beta-ol

KEGG C11523; MetaCyc CPD-4124; ChEBI 33203

Formed in:
- S-Adenosyl-L-methionine + 24-Methylene lophenol <=> S-Adenosyl-homocysteine + H+ + 24-Ethylidene lophenol (rxn04028, EC 2.1.1.143)
Consumed in:
- 24-Ethylidene lophenol <=> delta7-Avenasterol (rxn07316, EC 1.14.13.72)
- NADH + O2 + H+ + 24-Ethylidene lophenol + FERRICYTOCHROME-B5 <=> H2O + NAD + 4alpha-hydroxymethyl-stigmasta-7,24(241)-dien-3beta-ol + FERROCYTOCHROME-B5 (rxn22246, EC 1.14.13.-)
- H+ + 24-Ethylidene lophenol + Demethylated-methyl-acceptors <=> avenasterol + Methylated-methyl-acceptors (rxn23899, EC 2.1.1.-)
- 3 O2 + 5 H+ + 24-Ethylidene lophenol + 6 FERROCYTOCHROME-B5 <=> 4 H2O + 4alpha-carboxy-stigmasta-7,24(241)-dien-3beta-ol + 6 FERRICYTOCHROME-B5 (rxn43182)
- O2 + 2 H+ + 24-Ethylidene lophenol + 2 FERROCYTOCHROME-B5 <=> H2O + 4alpha-hydroxymethyl-stigmasta-7,24(241)-dien-3beta-ol + 2 FERRICYTOCHROME-B5 (rxn44772)
- 3 O2 + 5 H+ + 24-Ethylidene lophenol + 6 Fe(II)-[cytochrome b5] <=> 4 H2O + 4alpha-carboxy-stigmasta-7,24(241)-dien-3beta-ol + 6 Fe(III)-[cytochrome b5] (rxn54594)
- O2 + 2 H+ + 24-Ethylidene lophenol + 2 Fe(II)-[cytochrome b5] <=> H2O + 4alpha-hydroxymethyl-stigmasta-7,24(241)-dien-3beta-ol + 2 Fe(III)-[cytochrome b5] (rxn54595)